Pathway figure: AHR in the tumor immune microenvironment
Paper: Reimagining AHR in Cancer: From Environmental Sensor to Novel Immunomodulatory Therapeutic Target. Yuanhao Peng, et al. Int J Biol Sci. 2026;22(11). PMC13282741, F5
Automatic matches of the figure's words to Homo sapiens gene names (unchecked): AHR, FOXP3, TGFB1, STAT1, CCL2, CCL5, CXCL5, GZMA, TNF, IL10, IL22

Caption: Role of AHR in the tumor immune microenvironment. AHR plays a multifaceted role within the tumor immune microenvironment (TIME), exerting distinct effects on various immune cell components. AHR regulates the recruitment of TAMs and drives their polarization toward an immunosuppressive phenotype. It further enhances the immunosuppressive function of macrophages via the Treg‒macrophage interaction axis. In CD8⁺ T cells, AHR occupies a central position in the exhaustion program: AHR signaling derived from TAMs drives CD39 expression and collaborates with CD73 to catalyze adenosine production. This promotes significant upregulation of exhaustion markers (e.g., Pdcd1, Gata3, Ikzf2) and suppresses effector molecule production in CD8⁺ T cells. Moreover, AHR is crucial for the development of highly activated and polyfunctional tumor-infiltrating CD8⁺ T cells (CD8 TILs); AHR-deficient CD8⁺ T cells exhibit reduced polyfunctional and activated (e.g., Ifit1+, Il1b+) subsets but increased populations with a central memory-like phenotype. AHR is also involved in Treg development, where its expression level is closely correlated with Treg survival and suppressive activity. AHR governs the differentiation of Th17 cells through multiple mechanisms, including the STAT1-RORγt pathway, which regulates key cytokines such as IL-17 and IL-22. Critically, AHR is essential for the conversion of Th17 cells into Treg cells, a process reduced by AHR antagonists. AHR acts as a molecular switch for monocyte fate: its activation promotes monocyte-derived dendritic cell (mo-DC) differentiation via BLIMP-1 induction while suppressing the proinflammatory phenotype of DCs. AHR also participates in DC-mediated T-cell activation and differentiation. Importantly, the acquisition of IDO1-dependent tolerogenic activity by the cDC2 subset requires AHR expression. This image was created using BioRender.com
